Organism: Homo sapiens
Source: CellChatDB v2

Ligand -> receptor pairs (+ joins subunits):
EFNB1 -> EPHA4 (cell-cell contact; PMID 15114347)
EFNB1 -> EPHB1 (cell-cell contact; PMID 15114347)
EFNB1 -> EPHB2 (cell-cell contact; PMID 15114347)
EFNB1 -> EPHB3 (cell-cell contact; PMID 15114347)
EFNB1 -> EPHB4 (cell-cell contact; PMID 15114347)
EFNB2 -> EPHA4 (cell-cell contact; PMID 15114347)
EFNB2 -> EPHB1 (cell-cell contact; PMID 15114347)
EFNB2 -> EPHB2 (cell-cell contact; PMID 15114347)
EFNB2 -> EPHB3 (cell-cell contact; PMID 15114347)
EFNB2 -> EPHB4 (cell-cell contact; PMID 15114347)
EFNB3 -> EPHA4 (cell-cell contact; PMID 15114347)
EFNB3 -> EPHB1 (cell-cell contact; PMID 15114347)
EFNB3 -> EPHB2 (cell-cell contact; PMID 15114347)
EFNB3 -> EPHB3 (cell-cell contact; PMID 15114347)
EFNB3 -> EPHB4 (cell-cell contact; PMID 15114347)
EFNB3 -> EPHB6 (cell-cell contact; PMID 15114347)

Ligand-side genes: EFNB1 (Ephrin-B1); EFNB2 (Ephrin-B2); EFNB3 (Ephrin-B3)
Receptor genes: EPHA4 (Ephrin type-A receptor 4); EPHB1 (Ephrin type-B receptor 1); EPHB2 (Ephrin type-B receptor 2); EPHB3 (Ephrin type-B receptor 3); EPHB4 (Ephrin type-B receptor 4); EPHB6 (Ephrin type-B receptor 6)

Signalling family: EPHB signalling